MNXR191639: reaction in the MetaNetX namespace

Reaction: abieta-8,11,13-triene + a reduced two electron carrier = Acceptor + miltiradiene
Not balanced or not checked.
Compounds:
- abieta-8,11,13-triene (MNXM11312; chebi:86062), C20H30, charge 0, SMILES CC(C)C1=CC=C2C(=C1)CC[C@H]1C(C)(C)CCC[C@]21C
- a reduced two electron carrier (MNXM36; metacycM:Donor-H2), H4*, charge 0, SMILES [H][*]([H])([H])[H]
- Acceptor (MNXM8975; keggC:C00028)
- miltiradiene (MNXM97168; chebi:65037), C20H32, charge 0, SMILES CC(C)C1=CCC2=C(CC[C@H]3C(C)(C)CCC[C@]23C)C1

The same reaction in each source database:
- MetaCyc RXN-16785: miltiradiene + an oxidized electron carrier => abieta-8,11,13-triene + a reduced two electron carrier
